MNXR158894: HMR 9621

Reaction: taurolithocholate 3-sulfate [side 1] + Na(+) [side 1] = taurolithocholate 3-sulfate [side 2] + Na(+) [side 2]
Mass and charge balanced. Transport between compartments.
Compounds:
- taurolithocholate 3-sulfate (MNXM1950; chebi:58301), C26H43NO8S2, charge -2, SMILES C[C@H](CCC(=O)NCCS(=O)(=O)[O-])[C@H]1CC[C@H]2[C@@H]3CC[C@@H]4C[C@H](OS(=O)(=O)[O-])CC[C@]4(C)[C@H]3CC[C@]12C
- Na(+) (MNXM27; chebi:29101), Na, charge 1, SMILES [Na+]

The same reaction in each source database:
- BiGG HMR_9621 (HMR 9621): Sodium [cytosol] + 2-[(4R)-4-[(1S,2S,5R,7R,10R,11S,14R,15R)-2,15-dimethyl-5-(sulfonatooxy)tetracyclo[8.7.0.0^{2,7}.0^{11,15}]heptadecan-14-yl]pentanamido]ethane-1-sulfonate [cytosol] = Sodium [extracellular] + 2-[(4R)-4-[(1S,2S,5R,7R,10R,11S,14R,15R)-2,15-dimethyl-5-(sulfonatooxy)tetracyclo[8.7.0.0^{2,7}.0^{11,15}]heptadecan-14-yl]pentanamido]ethane-1-sulfonate [extracellular]
- VMH HMR_9621: Sodium [extracellular] + 2-[(4R)-4-[(1S,2S,5R,7R,10R,11S,14R,15R)-2,15-dimethyl-5-(sulfonatooxy)tetracyclo[8.7.0.0^{2,7}.0^{11,15}]heptadecan-14-yl]penta...  [extracellular] => Sodium [cytosol] + 2-[(4R)-4-[(1S,2S,5R,7R,10R,11S,14R,15R)-2,15-dimethyl-5-(sulfonatooxy)tetracyclo[8.7.0.0^{2,7}.0^{11,15}]heptadecan-14-yl]penta...  [cytosol]
